MNXR199489: reaction in the MetaNetX namespace

Reaction: 4-(1-methylpyrrolidin-2-yl)-3-oxobutanoate (MNXM10153) + a reduced flavin (MNXM728238) + O2 (MNXM735438) = CO2 (MNXM13) + tropinone (MNXM1595) + an oxidized flavin (MNXM729100) + 2 H2O (WATER)
Not balanced or not checked.
Compounds:
- 4-(1-methylpyrrolidin-2-yl)-3-oxobutanoate (MNXM10153; chebi:234325), C9H15NO3, charge 0, SMILES C[NH+]1CCCC1CC(=O)CC(=O)[O-]
- a reduced flavin (MNXM728238; chebi:62787), C12H11N4O2*, charge 0, SMILES [*]N1C2=CC(C)=C(C)C=C2NC2=C1NC(=O)NC2=O
- O2 (MNXM735438; chebi:15379), O2, charge 0, SMILES O=O
- CO2 (MNXM13; chebi:16526), CO2, charge 0, SMILES O=C=O
- tropinone (MNXM1595; chebi:57851), C8H14NO, charge 1, SMILES C[NH+]1[C@@H]2CC[C@H]1CC(=O)C2
- an oxidized flavin (MNXM729100; chebi:60531), C12H8N4O2*, charge -1, SMILES [*]N1C2=CC(C)=C(C)C=C2N=C2C(=O)[N-]C(=O)N=C21
- H2O (WATER; mnx:WATER), H2O, charge 0, SMILES [H]O[H]
EC numbers: 1.14.13

The same reaction in each source database:
- MetaCyc RXN-22718: 4-(1-methyl-2-pyrrolidinyl)-3-oxobutanoate + dioxygen + a reduced [NADPH-hemoprotein reductase] + H+ => tropinone + CO2 + an oxidized [NADPH-hemoprotein reductase] + 2 H2O
